EC 1.14.14.197: progesterone 11alpha-monooxygenase

Other names: CYP509C12; CYP68L1; CYP68L8; progesterone 11alpha-hydroxylase
Class: Oxidoreductases (EC 1.-.-.-) > Acting on paired donors, with incorporation or reduction of molecular oxygen. The oxygen incorporated need not be derived from O2 (EC 1.14.-.-) > With reduced flavin or flavoprotein as one donor, and incorporation of one atom of oxygen (EC 1.14.14.-)
Reaction catalysed:
- progesterone + reduced [NADPH--hemoprotein reductase] + O2 = 11alpha-hydroxyprogesterone + oxidized [NADPH--hemoprotein reductase] + H2O + H(+)
Rhea reactions: progesterone + reduced [NADPH--hemoprotein reductase] + O2 = 11alpha-hydroxyprogesterone + oxidized [NADPH--hemoprotein reductase] + H2O + H(+) (RHEA:86055); testosterone + reduced [NADPH--hemoprotein reductase] + O2 = 11alpha-hydroxytestosterone + oxidized [NADPH--hemoprotein reductase] + H2O + H(+) (RHEA:86091); androst-4-ene-3,17-dione + reduced [NADPH--hemoprotein reductase] + O2 = 11alpha-hydroxyandrost-4-ene-3,17-dione + oxidized [NADPH--hemoprotein reductase] + H2O + H(+) (RHEA:86095); 21-hydroxyprogesterone + reduced [NADPH--hemoprotein reductase] + O2 = 11alpha-hydroxycorticosterone + oxidized [NADPH--hemoprotein reductase] + H2O + H(+) (RHEA:86135)
Comments:
- A cytochrome P450 (heme-thiolate) enzyme.
- The enzyme, isolated from fungi, can hydroxylate testosterone, androst-4-ene-3,17-dione, and 11-deoxycorticosterone, forming the respective 11alpha-hydroxy compounds (cf. EC 1.14.15.4).
- The CYP509C12 enzyme from Rhizopus arrhizus can also 6-hydroxylate testosterone and 11-deoxycorticosterone, forming the respective beta-hydroxy compounds.
- Formerly EC 1.14.99.14.
